An enzyme

Reaction:
quinolin-4-ol + NADH + H+ + O2 = quinolin-3,4-diol + NAD+ + H2O

Reactions in KEGG:
4-Hydroxyquinoline + Oxygen + NADH + H+ <=> Quinoline-3,4-diol + NAD+ + H2O (R05154)

Substrates:
quinolin-4-ol; NADH; H+; O2

Products:
quinolin-3,4-diol; NAD+; H2O

The enzyme described above: 4-hydroxyquinoline 3-monooxygenase
EC 1.14.13.62
Class: Oxidoreductases > Acting on paired donors, with incorporation or reduction of molecular oxygen > With NADH or NADPH as one donor, and incorporation of one atom of oxygen into the other donor
Systematic name: quinolin-4(1H)-one,NADH:oxygen oxidoreductase (3-oxygenating)
Also called: quinolin-4(1H)-one 3-monooxygenase

Comment:
Quinolin-4-ol exists largely as the quinolin-4(1H)-one tautomer.

History:
EC 1.14.13.62 created 1999

References:
Block DW and Lingens F. Microbial metabolism of quinoline and related compounds. XIII. Purification and properties of 1H-4-oxoquinoline monooxygenase from Pseudomonas putida strain 33/1. Biol Chem Hoppe Seyler 373:249-54 (1992) PMID:1627263
